butylphen
Danio rerio, Comparative Toxicogenomics Database, MeSH C006862

Interactions in context:
- butylphen inhibits the reaction [[6-fluorotestosterone co-treated with Norgestrel] binds to and results in increased activity of AR protein] (PMID 33049310)
- butylphen binds to and results in increased activity of ESR1 protein (PMID 33049310)
- butylphen binds to and results in increased activity of ESR2A protein (PMID 33049310)
- butylphen binds to and results in increased activity of ESR2B protein (PMID 33049310)
